Agmatine biosynthesis in Marinobacter nauticus (strain ATCC 700491 / DSM 11845 / VT8) (Marinobacter aquaeolei)

Class: Amine and polyamine biosynthesis

Sub-pathway: agmatine from L-arginine
Step 1 of 1: Biosynthetic arginine decarboxylase, gene speA (Maqu_0520), UniProt A1TY02, EC 4.1.1.19
  L-arginine + H(+) = agmatine + CO2 [RHEA:17641]
  Cofactors: Mg(2+), pyridoxal 5'-phosphate
  Evidence for the pathway: by sequence model
